MNXR170728: reaction in the MetaNetX namespace

Reaction: (1H-pyrrole-2-carbonyl)-[peptidyl-carrier protein] (MNXM1090835) + FADH2 (MNXM1105762) + O2 (MNXM735438) + bromide (MNXM740736) = (5-bromo-1H-pyrrole-2-carbonyl)-[peptidyl-carrier protein] (MNXM1090912) + FAD (MNXM1364149) + 2 H2O (WATER)
Not balanced or not checked.

The same reaction in each source database:
- Rhea 56472: (1H-pyrrole-2-carbonyl)-[peptidyl-carrier protein] + bromide + FADH2 + O2 = (5-bromo-1H-pyrrole-2-carbonyl)-[peptidyl-carrier protein] + FAD + 2 H2O
